Pathway figure: Prognostic and Predictive Molecular Markers in Cholangiocarcinoma
Paper: Prognostic and Predictive Molecular Markers in Cholangiocarcinoma. Sandra Pavicevic, et al. Cancers (Basel). 2022 Feb;14(4):1026. PMC8870611, F2
Candidate Homo sapiens genes, from OCR of the figure and alias matching: FGFR2, EGF, EGFR, MTOR, HGF, STAT3, SOCS3

Caption: Signaling pathways in cholangiocarcinoma. Multiple signaling pathways are involved in the development and progression of CCA. Receptor tyrosine kinases activate the RAS-MAPK pathway and the PI3K-AKT pathway. IL-6 induces the JAK/STAT signaling pathway. Consequently, these pathways impact important cellular processes, such as cell proliferation, differentiation, survival, and angiogenesis. IDH 1/2 mutations lead to the accumulation of the oncometabolite intracellular 2-hydroxyglutarate (2-HG). Adapted from []. FGFR2: Fibroblast growth factor receptor 2; EGF: Epidermal growth factor; EGFR: Epidermal growth factor receptor; Her2/neu: Human epidermal growth factor receptor 2; VEGF: Vascular endothelial growth factor; VEGFR: Vascular endothelial growth factor receptor; HGF: Hepatocyte growth factor; MET: C-met-encoded receptor for hepatocyte growth factor; IL-6: Interleukin-6; JAK: Janus kinase; SOCS3: Suppressor of cytokine signaling 3; STAT3: Signal transducer and activator of transcription protein; RAS: Rat sarcoma; RAF: Rat fibrosarcoma; MEK1/2: Mitogen-activated protein kinase kinase; ERK1/2: Extracellular signal-regulated kinase 1/2; PI3K: Phosphatidylinositol 3 kinase; AKT: Protein kinase B; mTOR: Mammalian target of rapamycin; α-KG: α-Ketoglutaric acid; 2-HG: 2- hydroxyglutarate; IDH: Isocitrate dehydrogenase; TCA cycle: Citric acid cycle.
